# SCF(TIR1) ubiquitin ligase complex, variant CUL2-RBX1A-ASK6
Organism: Arabidopsis thaliana
Complex Portal accession: CPX-1562
Also called: CRL1 complex; Cullin-RING Ligase 1 complex; Cullin-RING ubiquitin Ligase 1 complex; Cullin-Really Interesting New Gene E3 Ligase 1; Cullin-RING E3 ubiquitin ligase 1; SCF-TIR1 ubiquitin-ligase complex
Assembly: Heterotetramer

SCF-TIR1 is a member of the SCF (Skp1-Cullin-F-box) E3 ubiquitin ligase family, which catalyse the last step of ubiquitination cascade, promoting transfer of ubiquitin from an E2 enzyme to form a covalent bond with a substrate lysine. It perceives auxin signal and degrades Aux/IAA transcription repressors.

Properties: CUL2 is elongated and functions as a scaffold in the complex. ASK6 binds to the N-terminal region of CUL2 and acts as an adapter recruiting the F-box protein TIR1 which binds to indole-3-acetic acid (IAA) and the substrate, Aux/IAA transcription repressors. RBX1A binds to the C-terminal cullin-homology domain of CUL2 and recruits E2 enzyme. The leucine-rich repeat domain of TIR1 contains an inositol hexakisphosphate co-factor and recognizes auxin and the Aux/IAA polypeptide substrate through a single surface pocket. Anchored to the base of the TIR1 pocket, auxin binds to a partially promiscuous site. Docked on top of auxin, the Aux/IAA substrate peptide occupies the rest of the TIR1 pocket and completely encloses the hormone-binding site. By filling in a hydrophobic cavity at the protein interface, auxin enhances the TIR1-substrate interactions by acting as a molecular glue.

Gene Ontology: response to auxin (GO:0009733); SCF ubiquitin ligase complex (GO:0019005); auxin-activated signaling pathway (GO:0009734)

Components:
- myo-inositol hexakisphosphate (CHEBI:17401), 1 copy
- zinc(2+) (CHEBI:29105), 3 copies
- ASK6 (SKP1-like protein 6, UniProt Q1PEF6), 1 copy
- TIR1 (Protein TRANSPORT INHIBITOR RESPONSE 1, UniProt Q570C0), 1 copy
- RBX1A (RING-box protein 1a, UniProt Q940X7), 1 copy
- CUL2 (Cullin-2, UniProt Q9SRZ0), 1 copy

Ligands: indole-3-acetic acid (IAA) (CHEBI:16411)
EC: 2.3.2.27
Evidence: biological system reconstruction evidence based on inference from background scientific knowledge used in manual assertion (ECO:0005547)
References: PMID 17410169, PMID 21554755